Pathway figure: TypiCal but DeliCate Ca++re: Dissecting the Essence of Calcium Signaling Network as a Robust Response Coordinator of Versatile Abiotic and Biotic Stimuli in Plants
Paper: TypiCal but DeliCate Ca++re: Dissecting the Essence of Calcium Signaling Network as a Robust Response Coordinator of Versatile Abiotic and Biotic Stimuli in Plants. Neelesh Patra, et al. Front Plant Sci. 2021;12:752246. PMC8655846, F3

Caption: Illustrative representation of crosstalk among Ca2+signaling components under temperature stressed condition. Upon sensing heat stress, plants respond through increased expression of several HSPs and other proteins like DREB, etc., along with activation of the GAD-GABA pathway. During cold stress, freezing tolerance is achieved through upregulated expression COR, ICE1, etc. CRLK, calcium/calmodulin-regulated receptor-like kinase 1; ICE1, inducer of CBF expression 1; CRT/DRE-C, repeat/dehydration-responsive element; SR, serine/arginine-rich; HSPs, heat shock protein; GAD, L-glutamate decarboxylase; GABA, γ-amino butyrate.
